Type: protein
Organism: Homo sapiens

Targets:
1. [this protein] up-regulates the activity of APOA1. PMID 14668333
2. [this protein] up-regulates the activity of IFNGR2 by binding. PMID 23898330
3. [this protein] stabilizes MYC by binding. PMID 12370803
4. [this protein] up-regulates ARHGEF1 by phosphorylation at Tyr738. PMID 20098430
5. [this protein] up-regulates the quantity of ATOH1 by phosphorylation at Tyr80. PMID 29168692
6. [this protein] up-regulates the quantity of BECN1 by phosphorylation at Tyr333. PMID 34131122
7. [this protein] up-regulates the activity of BECN1 by phosphorylation at Tyr333. PMID 34131122
8. [this protein] stabilizes BRD4 by phosphorylation at Tyr98, Tyr97. PMID 34290255
9. [this protein] up-regulates the activity of BTK by phosphorylation. PMID 15007095
10. [this protein] up-regulates the activity of CCR2 by phosphorylation at Tyr139. PMID 9670957
11. [this protein] up-regulates the activity of CSF2RA by phosphorylation. PMID 8977526
12. [this protein] up-regulates the activity of CSF2RA/CSF2RB (complex) by phosphorylation. PMID 8977526, PMID 19436055
13. [this protein] stabilizes CTLA4 by phosphorylation at Tyr201. PMID 10842319
14. [this protein] up-regulates the activity of EGFR by phosphorylation at Tyr1069. PMID 9363897
15. [this protein] up-regulates the activity of EPOR by phosphorylation at Tyr468, Tyr368, Tyr456, Tyr489, Tyr485, Tyr454, Tyr426, Tyr504. PMID 12441334
16. [this protein] up-regulates the activity of ERBB2 by phosphorylation. PMID 10938266
17. [this protein] up-regulates the activity of FGF14 by phosphorylation at Tyr158. PMID 32599005
18. [this protein] up-regulates GAB2 by phosphorylation at Tyr643. PMID 18644434
19. [this protein] up-regulates the activity of GHR by phosphorylation. PMID 23071812
20. [this protein] up-regulates the activity of GTF2I by phosphorylation at Tyr248. PMID 11313464
21. [this protein] up-regulates the activity of IFNGR1 by phosphorylation. PMID 23898330
22. [this protein] up-regulates the activity of IFNGR2/INFGR1 (complex) by phosphorylation. PMID 23898330
23. [this protein] up-regulates the activity of ITGAL by phosphorylation. PMID 25624455
24. [this protein] up-regulates the activity of ITGB2 by phosphorylation. PMID 25624455
25. [this protein] up-regulates [this protein] by phosphorylation at Tyr868, Tyr221, Tyr966. PMID 20304997, PMID 15143187
26. [this protein] up-regulates the activity of [this protein] by phosphorylation at Tyr221, Tyr637, Tyr1007, Tyr201, Tyr813, Tyr972. PMID 15143187, PMID 19364823, PMID 9111318, PMID 17027227, PMID 15121872, PMID 20304997
27. [this protein] up-regulates the activity of KDM3A by phosphorylation at Tyr1101. PMID 30377265
28. [this protein] up-regulates the activity of LEPR by phosphorylation at Tyr1141, Tyr986. PMID 11018044
29. [this protein] up-regulates the activity of PTPN11 by phosphorylation at Tyr304, Tyr327. PMID 8995399
30. [this protein] up-regulates the activity of RAF1 by phosphorylation at Tyr341, Tyr340. PMID 8876196
31. [this protein] up-regulates STAM by phosphorylation. PMID 9133424
32. [this protein] up-regulates the activity of STAP2 by phosphorylation at Tyr250, Tyr310. PMID 12540842
33. [this protein] up-regulates STAT1 by phosphorylation at Tyr701. PMID 15322115, PMID 7888666, PMID 21576360
34. [this protein] up-regulates the activity of STAT1/STAT3 (complex) by phosphorylation. PMID 15526160
35. [this protein] up-regulates the activity of STAT3 by phosphorylation at Tyr705. PMID 9575217
36. [this protein] up-regulates STAT4 by phosphorylation at Tyr693. PMID 16324152
37. [this protein] up-regulates the activity of STAT5A by phosphorylation. PMID 9575217
38. [this protein] up-regulates STAT5A by phosphorylation at Tyr694. PMID 9575217
39. [this protein] up-regulates STAT5B by phosphorylation. PMID 9575217
40. [this protein] up-regulates the activity of STAT6 by phosphorylation. PMID 9852261, PMID 18852293
41. [this protein] up-regulates the activity of TET2 by phosphorylation at Tyr1964, Tyr1939. PMID 30944118
42. [this protein] down-regulates the activity of CDKN1B by phosphorylation at Tyr88. PMID 21423214
43. [this protein] down-regulates the quantity of ESR1 by phosphorylation. PMID 21907792
44. [this protein] down-regulates EZH2 by phosphorylation at Tyr641. PMID 24469040
45. [this protein] down-regulates the activity of [this protein] by phosphorylation at Tyr570, Ser523. PMID 15143187, PMID 21841788
46. [this protein] down-regulates [this protein] by phosphorylation at Tyr317. PMID 19364823
47. [this protein] destabilizes MAP3K5 by phosphorylation at Tyr718. PMID 19287004
48. [this protein] down-regulates MAP3K5 by phosphorylation at Tyr718. PMID 19287004
49. [this protein] down-regulates the activity of PDP1 by phosphorylation at Tyr94. PMID 24962578
50. [this protein] down-regulates PRMT5 by phosphorylation at Tyr297. PMID 21316606
51. [this protein] acts, with unknown effect, on [this protein] by phosphorylation at Tyr1007. PMID 9111318
52. [this protein] down-regulates the activity of SLC6A8 by relocalization. PMID 22407360
53. [this protein] increases the expression of MYC by transcriptional regulation (indirect). PMID 12370803

Regulator: JAK2
Identifier: O60674
Protein name: Tyrosine-protein kinase JAK2